TARGETING INFLAMMATION IN METABOLIC SYNDROME
TARGETING INFLAMMATION IN METABOLIC SYNDROME. Francine K. Welty, et al. Transl Res. 2016 Jan;167(1):257-280. PMC6800061, F2

In adipose and muscle capillaries, TG in VLDL (from liver) are hydrolyzed into FFA by endothelial-bound LPL and GP1HBP1. ApoC-II activates LPL, thus lowering levels of TG whereas apoC-III inhibits LPL, thus raising TG levels. The apoC-III in TG-rich VLDL can bind to the TLR2 receptor, thus activating NF-κB, a pro-inflammatory transcription factor, which upregulates VCAM1 on the endothelial cell to which monocytes attach and migrate into the subendothelial space where they are converted to macrophages which take up oxidized lipoproteins and form foam cells and the fatty streak. When TG levels are high, HL converts TG-rich LDL to small, dense LDL which have a longer half-life and are more readily oxidized. HDL particles pick up the cholesterol ester from foam cells and transfer it via CETP to apoB-containing particles in exchange for TG. These TG-enriched HDL particles are catabolized faster than large, CE-rich HDL, a finding resulting in lower levels of HDL-C, and a dysfunctional HDL particle, in the setting of high TG levels and insulin resistance. Insulin resistance (IR) affects the pathway as shown.In the acute phase of inflammation induced by nutrient excess, FFAs from adipose tissue or nutrient intake lead to activation of the pro-inflammatory pathway in which AA is converted via COX and LOX enzymes to pro-inflammatory eicosanoids (PGs, TX and LTs) that stimulate the expression of NF-κB and adhesion molecules (VCAM-1), release of cytokines and chemokines and recruitment of monocytes and neutrophils to the tissues. Following this acute phase, AA, EPA and DHA are actively converted via LOX and aspirin acetylated COX-2 into specialized pro-resolving mediators (SPMs) that promote the resolution phase of inflammation (anti-inflammatory/pro-resolution pathway) by several mechanisms: 1) decrease NF-κB expression in immune cells and endothelial and adipose cells, 2) decrease the production of IL-1β, IL-6 and TNF-α from adipocytes and macrophages, monocyte chemoattractant protein-1 (MCP-1) from macrophages and leptin from adipocytes, 3) decrease expression of adhesion molecule receptors (e.g. VCAM-1) on the endothelium, 4) decrease monocyte infiltration in the inflamed tissue preventing foam cell formation in the arterial wall and crown-like foamy macrophages in the adipose tissue, 5) increase the production of adiponectin from adipocytes, 6) inhibit neutrophil migration to the adipose tissue and 7) stimulate the formation of efferocytic, anti-inflammatory macrophages which promote efferocytosis and clearance of the pro-inflammatory apoptotic cells from the inflamed adipose tissue and arterial wall.AA, arachidonic acid; Aspirin-COX-2, aspirin acetylated cyclooxygenase 2; AT-RvD, aspirin triggered resolvins; CE, cholesterol ester; COX, cyclooxygenase; DHA, docosahexaenoic acid; EPA, eicosapentaenoic acid; IL, interleukin; LOX, lipoxygenase; LT, leukotrienes; LX, lipoxin; AT-LX, aspirin triggered lipoxins; MCP-1, monocyte chemoattractant protein-1; NF-κB, nuclear factor kappa-light-chain-enhancer of activated B cells; Omega-3 FAs, omega-3 polyunsaturated fatty acids; PD1, protectins, AT-PD1, aspirin triggered protectins; PG, prostaglandins; RvD; DHA derived resolvins; RvE, EPA derived resolvins; TNF-α, tumor necrosis factor α; TX, thromboxane; VCAM-1, vascular cell adhesion molecule 1.

Text mining of the figure suggests these Homo sapiens genes: GPIHBP1, LPL, LDLR, TG, LAP, TLR2, CETP, LTA, LTB, LOX, VCAM1
Text mining of the figure suggests these Mus musculus genes: Gpihbp1, Lpl, hl, Cm, Lcl, Ldlr, Tg, Fcr, Tlr2, Lta, Ltb, Apoa1, Lox, Lx
